MAN1C1 (Homo sapiens): relations recorded in Recon X
These relations were computed from reaction records, so a cited paper may support only one of the underlying steps.

MAN1C1 catalyses a step that follows the step catalysed by CTPS1 [PMID 319948, 894284, 1296212, 3003500, 3003502, 4436326 and 6 more]; CTPS2 [PMID 319948, 894284, 1296212, 3003500, 3003502, 4436326 and 6 more]; MAN1A1 [PMID 9592125, 10915796]; MAN1A2 [PMID 9592125, 10915796].
MAN1C1 catalyses a step that precedes the step catalysed by ABAT [PMID 319948, 894284, 3003502, 4436326, 5114531, 7721088 and 2 more]; ABCD1 [PMID 319948, 894284, 3003502, 4436326, 5114531, 14598172]; ACO1 [PMID 319948, 894284, 3003502, 4436326, 5114531, 8087205]; ACO2 [PMID 319948, 894284, 3003502, 4436326, 5114531, 8087205]; ALDH4A1 [PMID 319948, 454616, 894284, 2088925, 3003502, 4436326 and 2 more]; BCAT2 [PMID 319948, 894284, 3003502, 4436326, 5114531, 6933702 and 1 more]; COASY [PMID 175068, 319948, 894284, 2893372, 3003502, 3886433 and 5 more]; CPS1 [PMID 319948, 894284, 3003502, 4436326, 5114531, 10347186 and 1 more]; DLD [PMID 319948, 894284, 1542694, 3003502, 4436326, 5114531]; DLST [PMID 319948, 894284, 1542694, 3003502, 4436326, 5114531]; FASN [PMID 319948, 894284, 3003502, 4424886, 4436326, 4441366 and 7 more]; GLUD2 [PMID 319948, 894284, 3003502, 3368458, 4436326, 5114531 and 1 more]; GOT2 [PMID 319948, 754189, 894284, 1973834, 3003502, 3346220 and 5 more]; HIBCH [PMID 319948, 894284, 3003502, 3888072, 4436326, 5114531]; IDH1 [PMID 319948, 894284, 3003502, 4436326, 5114531, 9866202 and 1 more]; IDH2 [PMID 319948, 894284, 3003502, 4436326, 5114531, 8187868 and 3 more]; MAN1A1 [PMID 9592125, 10915796]; MAN1A2 [PMID 9592125, 10915796]; MGAT1 [PMID 1702225, 1827260, 9592125, 10915796, 12621063]; OAT [PMID 319948, 894284, 3003502, 4436326, 5114531, 9514741]; OGDH [PMID 319948, 894284, 1542694, 3003502, 4436326, 5114531]; PDHX [PMID 319948, 894284, 1542694, 3003502, 4436326, 5114531]; SLC25A11 [PMID 319948, 894284, 3003502, 4436326, 5114531, 14598172]; SLC25A21 [PMID 319948, 894284, 3003502, 4436326, 5114531, 11083877]; TAT [PMID 319948, 894284, 1973834, 3003502, 4436326, 5114531].
MAN1C1 controls consumption of (alpha-D-mannosyl)7-beta-D-mannosyl-diacetylchitobiosyl-L-asparagine, isoform B (protein) [PMID 9592125, 10915796]; 2-oxoglutaramate [PMID 319948, 894284, 3003502, 4436326, 5114531]; UDP-D-glucose(2-) [PMID 1315502, 2822037, 2848456, 3001038, 4403504, 7532398 and 6 more].
MAN1C1 controls production of 2-oxoglutarate(2-) [PMID 319948, 894284, 3003502, 4436326, 5114531]; D-mannose [PMID 9592125, 10915796]; alpha-D-glucose 1-phosphate(2-) [PMID 1315502, 2822037, 2848456, 3001038, 4403504, 7532398 and 6 more]; ammonium [PMID 319948, 894284, 3003502, 4436326, 5114531]; uridine 5'-monophosphate(2-) [PMID 1315502, 2822037, 2848456, 3001038, 4403504, 7532398 and 6 more].